ARAP3: pathway-derived functional interactions
Reactome functional interaction network. Organism: Homo sapiens.

ARAP3 acts on [activation] ARF6, RHOA.
ARAP3 is functionally linked, without direction, to [same complex, shared input] RAP1A.